SLC6A20 (Homo sapiens): relations recorded in Recon X
Pathway Commons derived these pairs by rule from the database's reactions. Any PMIDs belong to those reactions, and may not test the pair.

SLC6A20 catalyses a step that follows the step catalysed by ABCA1 [PMID 14770309, 14770310, 15632147, 18195088, 18400692, 19657969]; ATP1A1 [PMID 2430951, 2477373, 2559024, 2838329, 8798450, 8833915 and 16 more]; ATP1A2 [PMID 2430951, 2477373, 2559024, 2838329, 8798450, 8833915 and 16 more]; ATP1A3 [PMID 2430951, 2477373, 2559024, 2838329, 8798450, 8833915 and 16 more]; ATP1A4 [PMID 2430951, 2477373, 2559024, 2838329, 8798450, 8833915 and 16 more]; ATP1B1 [PMID 2430951, 2477373, 2559024, 2838329, 8798450, 8833915 and 16 more]; ATP1B2 [PMID 2430951, 2477373, 2559024, 2838329, 8798450, 8833915 and 16 more]; ATP1B3 [PMID 2430951, 2477373, 2559024, 2838329, 8798450, 8833915 and 16 more]; ATP1B4 [PMID 8833915, 9159180, 10456317, 15632147, 18195088, 18400692 and 2 more]; LPO [PMID 10753880, 15632147, 18195088, 18400692, 19184091, 19657969]; SLC12A1 [PMID 7629105, 8640224, 10617769, 12657561, 12739168, 15632147 and 4 more]; SLC12A4 [PMID 8663127, 10187864, 10347194, 10600773, 12657561, 12739168 and 6 more]; SLC12A5 [PMID 8663127, 10187864, 10347194, 10600773, 12657561, 12739168 and 6 more]; SLC12A6 [PMID 8663127, 10187864, 10347194, 10600773, 12657561, 12739168 and 6 more]; SLC12A7 [PMID 8663127, 10187864, 10347194, 10600773, 12657561, 12739168 and 6 more]; SLC13A1 [PMID 10811962, 11161786, 15632147, 18195088, 18400692, 19184091 and 1 more]; SLC13A2 [PMID 8946005, 8967342, 12177002, 12445824, 15632147, 18195088 and 3 more]; SLC13A3 [PMID 10099705, 10794676, 15632147, 18195088, 18400692, 19184091 and 1 more]; SLC13A4 [PMID 10535998, 15607730, 15632147, 18195088, 18400692, 19184091 and 1 more]; SLC13A5 [PMID 8946005, 8967342, 12177002, 12445824, 15632147, 18195088 and 3 more]; SLC17A1 [PMID 8815811, 12750889, 12759754, 12811560, 15632147, 18195088 and 3 more]; SLC17A2 [PMID 8815811, 12750889, 12759754, 12811560, 15632147, 18195088 and 3 more]; SLC17A3 [PMID 8815811, 12750889, 12759754, 12811560, 15632147, 18195088 and 3 more]; SLC17A4 [PMID 8815811, 12750889, 12759754, 12811560, 15632147, 18195088 and 3 more]; SLC1A4 [PMID 11824937, 14502423, 15632147, 18195088, 18400692, 19184091 and 1 more].
SLC6A20 catalyses a step that follows the step catalysed by SLC20A1 [PMID 8815811, 12750889, 12759754, 12811560, 15632147, 18195088 and 3 more]; SLC23A1 [PMID 10471399, 10556483, 10556521, 10631088, 15632147, 15705056 and 4 more]; SLC24A2 [PMID 9478004, 10484410, 10662833, 11294880, 12379639, 14770312 and 5 more]; SLC24A3 [PMID 9478004, 10484410, 10662833, 11294880, 12379639, 14770312 and 5 more]; SLC27A2 [PMID 10479480, 12856180, 15522816, 15632147, 18195088, 18400692 and 2 more]; SLC27A3 [PMID 9878842, 12856180, 15522816, 15632147, 18195088, 18400692 and 2 more]; SLC27A4 [PMID 9878842, 12856180, 15522816, 15632147, 18195088, 18400692 and 2 more]; SLC27A5 [PMID 10479480, 12856180, 15522816, 15632147, 18195088, 18400692 and 2 more]; SLC34A2 [PMID 8815811, 12750889, 12759754, 12811560, 15632147, 18195088 and 3 more]; SLC34A3 [PMID 8815811, 12750889, 12759754, 12811560, 15632147, 18195088 and 3 more]; SLC36A1 [PMID 11390972, 11959859, 15632147, 18195088, 18400692, 19657969]; SLC38A3 [PMID 10823827, 12845534, 15632147, 18195088, 18400692, 19184091 and 1 more]; SLC38A5 [PMID 10823827, 12845534, 15632147, 18195088, 18400692, 19184091 and 1 more]; SLC4A1 [PMID 11302728, 12027221, 14722772, 15632147, 18195088, 18400692 and 2 more]; SLC4A10 [PMID 14722772, 15632147, 18195088, 18400692, 19184091, 19657969]; SLC4A2 [PMID 11302728, 12027221, 14722772, 15632147, 18195088, 18400692 and 2 more]; SLC4A7 [PMID 9235899, 9651366, 10347222, 10362779, 10545938, 10978526 and 12 more]; SLC4A8 [PMID 14722772, 15632147, 18195088, 18400692, 19184091, 19657969]; SLC4A9 [PMID 9235899, 9651366, 10347222, 10362779, 10545938, 10978526 and 12 more]; SLC5A1 [PMID 1372904, 2490366, 7537337, 7789985, 8063771, 8559252 and 13 more]; SLC5A10 [PMID 1372904, 1415574, 7537337, 7789985, 8282810, 11133510 and 8 more]; SLC5A11 [PMID 1372904, 7537337, 7789985, 12039040, 12133831, 12748858 and 6 more]; SLC5A12 [PMID 1372904, 1415574, 7537337, 7789985, 8282810, 11133510 and 8 more]; SLC5A2 [PMID 1372904, 1415574, 7537337, 7789985, 8282810, 11133510 and 8 more]; SLC5A3 [PMID 1372904, 1415574, 2490366, 7537337, 7789985, 8063771 and 19 more].
SLC6A20 catalyses a step that follows the step catalysed by SLC5A5 [PMID 1372904, 2490366, 7537337, 7789985, 8063771, 8559252 and 13 more]; SLC5A7 [PMID 11027560, 11068039, 12675135, 15632147, 18195088, 18400692 and 2 more]; SLC5A9 [PMID 1372904, 1415574, 7537337, 7789985, 8282810, 11133510 and 9 more]; SLC6A1 [PMID 12719981, 15632147, 18195088, 18400692, 19184091, 19657969]; SLC6A11 [PMID 12719981, 15632147, 18195088, 18400692, 19184091, 19657969]; SLC6A12 [PMID 12719981, 15632147, 18195088, 18400692, 19184091, 19657969]; SLC6A13 [PMID 12719981, 15632147, 18195088, 18400692, 19184091, 19657969]; SLC6A2 [PMID 12719981, 15632147, 18195088, 18400692, 19184091, 19657969]; SLC6A3 [PMID 12719981, 15632147, 18195088, 18400692, 19184091, 19657969]; SLC6A4 [PMID 12719981, 15632147, 18195088, 18400692, 19184091, 19657969]; SLC6A5 [PMID 12719981, 15632147, 18195088, 18400692, 19184091, 19657969]; SLC6A6 [PMID 12719981, 15632147, 18195088, 18400692, 19184091, 19657969]; SLC6A7 [PMID 12719981, 15632147, 18195088, 18400692, 19184091, 19657969]; SLC6A8 [PMID 12719981, 15632147, 18195088, 18400692, 19184091, 19657969]; SLC7A5 [PMID 14770309, 14770310, 15632147, 18195088, 18400692, 19657969]; SLC7A6 [PMID 14770309, 14770310, 15632147, 18195088, 18400692, 19657969]; SLC7A9 [PMID 12811560, 15632147, 18195088, 18400692, 19184091, 19657969]; SLC8A2 [PMID 2484986, 12406570, 15632147, 18195088, 18400692, 19184091 and 1 more]; SLC9A1 [PMID 2536298, 2581505, 7631746, 7759094, 8199403, 8595899 and 8 more]; SLC9A2 [PMID 2536298, 2581505, 7631746, 7759094, 8199403, 8595899 and 8 more]; SLC9A3 [PMID 2536298, 2581505, 7631746, 7759094, 8199403, 8595899 and 8 more]; SLC9A4 [PMID 2536298, 2581505, 7631746, 7759094, 8199403, 8595899 and 8 more].
SLC6A20 catalyses a step that precedes the step catalysed by ABCA1 [PMID 14770309, 14770310, 15632147, 18195088, 18400692, 19657969]; ATP1A1 [PMID 2430951, 2477373, 2559024, 2838329, 8798450, 8833915 and 15 more]; ATP1A2 [PMID 2430951, 2477373, 2559024, 2838329, 8798450, 8833915 and 15 more]; ATP1A3 [PMID 2430951, 2477373, 2559024, 2838329, 8798450, 8833915 and 15 more]; ATP1A4 [PMID 2430951, 2477373, 2559024, 2838329, 8798450, 8833915 and 15 more]; ATP1B1 [PMID 2430951, 2477373, 2559024, 2838329, 8798450, 8833915 and 15 more]; ATP1B2 [PMID 2430951, 2477373, 2559024, 2838329, 8798450, 8833915 and 15 more]; ATP1B3 [PMID 2430951, 2477373, 2559024, 2838329, 8798450, 8833915 and 15 more]; ATP1B4 [PMID 8833915, 9159180, 10456317, 15632147, 18195088, 18400692 and 2 more]; DBT [PMID 675382, 3768405, 6250440, 12514185, 15632147, 18195088 and 3 more]; PEPD [PMID 2317925, 14580160, 15552267, 15632147, 18195088, 18340504 and 2 more]; PRDX6 [PMID 10753880, 15632147, 18195088, 18400692, 19184091, 19657969]; PRODH2 [PMID 10192398, 11458019, 15632147, 18195088, 18400692, 19657969]; SLC12A1 [PMID 7629105, 8640224, 10617769, 12657561, 12739168, 15632147 and 4 more]; SLC12A4 [PMID 8663127, 10187864, 10347194, 10600773, 12657561, 12739168 and 6 more]; SLC12A5 [PMID 8663127, 10187864, 10347194, 10600773, 12657561, 12739168 and 6 more]; SLC12A6 [PMID 8663127, 10187864, 10347194, 10600773, 12657561, 12739168 and 6 more]; SLC12A7 [PMID 8663127, 10187864, 10347194, 10600773, 12657561, 12739168 and 6 more]; SLC13A1 [PMID 10811962, 11161786, 15632147, 18195088, 18400692, 19184091 and 1 more]; SLC13A2 [PMID 8946005, 8967342, 12177002, 12445824, 15632147, 18195088 and 3 more]; SLC13A3 [PMID 10099705, 10794676, 15632147, 18195088, 18400692, 19184091 and 1 more]; SLC13A4 [PMID 10535998, 15607730, 15632147, 18195088, 18400692, 19184091 and 1 more]; SLC13A5 [PMID 8946005, 8967342, 12177002, 12445824, 15632147, 18195088 and 3 more]; SLC17A1 [PMID 8815811, 12750889, 12759754, 12811560, 15632147, 18195088 and 3 more]; SLC17A2 [PMID 8815811, 12750889, 12759754, 12811560, 15632147, 18195088 and 3 more].
SLC6A20 catalyses a step that precedes the step catalysed by SLC17A3 [PMID 8815811, 12750889, 12759754, 12811560, 15505377, 15632147 and 4 more]; SLC17A4 [PMID 8815811, 12750889, 12759754, 12811560, 15632147, 18195088 and 3 more]; SLC1A4 [PMID 11824937, 14502423, 15632147, 18195088, 18400692, 19184091 and 1 more]; SLC20A1 [PMID 8815811, 12750889, 12759754, 12811560, 15632147, 18195088 and 3 more]; SLC23A1 [PMID 10471399, 10556483, 10556521, 10631088, 15632147, 15705056 and 4 more]; SLC24A2 [PMID 9478004, 10484410, 10662833, 11294880, 12379639, 14770312 and 5 more]; SLC24A3 [PMID 9478004, 10484410, 10662833, 11294880, 12379639, 14770312 and 5 more]; SLC27A2 [PMID 10479480, 12856180, 15522816, 15632147, 18195088, 18400692 and 2 more]; SLC27A3 [PMID 9878842, 12856180, 15522816, 15632147, 18195088, 18400692 and 2 more]; SLC27A4 [PMID 9878842, 12856180, 15522816, 15632147, 18195088, 18400692 and 2 more]; SLC27A5 [PMID 10479480, 12856180, 15522816, 15632147, 18195088, 18400692 and 2 more]; SLC34A2 [PMID 8815811, 12750889, 12759754, 12811560, 15632147, 18195088 and 3 more]; SLC34A3 [PMID 8815811, 12750889, 12759754, 12811560, 15632147, 18195088 and 3 more]; SLC36A1 [PMID 11390972, 11959859, 15632147, 18195088, 18400692, 19657969]; SLC38A3 [PMID 10823827, 12845534, 15632147, 18195088, 18400692, 19184091 and 1 more]; SLC38A5 [PMID 10823827, 12845534, 15632147, 18195088, 18400692, 19184091 and 1 more]; SLC4A1 [PMID 11302728, 12027221, 14722772, 15632147, 18195088, 18400692 and 2 more]; SLC4A10 [PMID 14722772, 15632147, 18195088, 18400692, 19184091, 19657969]; SLC4A2 [PMID 11302728, 12027221, 14722772, 15632147, 18195088, 18400692 and 2 more]; SLC4A7 [PMID 9235899, 9651366, 10347222, 10362779, 10545938, 10978526 and 11 more]; SLC4A8 [PMID 14722772, 15632147, 18195088, 18400692, 19184091, 19657969]; SLC4A9 [PMID 9235899, 9651366, 10347222, 10362779, 10545938, 10978526 and 11 more]; SLC5A1 [PMID 1372904, 2490366, 7537337, 7789985, 8063771, 8559252 and 13 more]; SLC5A10 [PMID 1372904, 1415574, 7537337, 7789985, 8282810, 11133510 and 8 more]; SLC5A11 [PMID 1372904, 7537337, 7789985, 12039040, 12133831, 12748858 and 6 more].
SLC6A20 catalyses a step that precedes the step catalysed by SLC5A12 [PMID 1372904, 1415574, 7537337, 7789985, 8282810, 11133510 and 8 more]; SLC5A2 [PMID 1372904, 1415574, 7537337, 7789985, 8282810, 11133510 and 8 more]; SLC5A3 [PMID 1372904, 1415574, 2490366, 7537337, 7789985, 8063771 and 19 more]; SLC5A5 [PMID 1372904, 2490366, 7537337, 7789985, 8063771, 8559252 and 13 more]; SLC5A7 [PMID 11027560, 11068039, 12675135, 15632147, 18195088, 18400692 and 2 more]; SLC5A9 [PMID 1372904, 1415574, 7537337, 7789985, 8282810, 11133510 and 9 more]; SLC6A1 [PMID 12719981, 15632147, 18195088, 18400692, 19184091, 19657969]; SLC6A11 [PMID 12719981, 15632147, 18195088, 18400692, 19184091, 19657969]; SLC6A12 [PMID 12719981, 15632147, 18195088, 18400692, 19184091, 19657969]; SLC6A13 [PMID 12719981, 15632147, 18195088, 18400692, 19184091, 19657969]; SLC6A2 [PMID 12719981, 15632147, 18195088, 18400692, 19184091, 19657969]; SLC6A3 [PMID 12719981, 15632147, 18195088, 18400692, 19184091, 19657969]; SLC6A4 [PMID 12719981, 15632147, 18195088, 18400692, 19184091, 19657969]; SLC6A5 [PMID 12719981, 15632147, 18195088, 18400692, 19184091, 19657969]; SLC6A6 [PMID 8010975, 12719981, 15632147, 18195088, 18400692, 19184091 and 1 more]; SLC6A7 [PMID 12719981, 15632147, 18195088, 18400692, 19184091, 19657969]; SLC6A8 [PMID 12719981, 15632147, 18195088, 18400692, 19184091, 19657969]; SLC7A5 [PMID 14770309, 14770310, 15632147, 18195088, 18400692, 19657969]; SLC7A6 [PMID 14770309, 14770310, 15632147, 18195088, 18400692, 19657969]; SLC7A9 [PMID 12811560, 15632147, 18195088, 18400692, 19184091, 19657969]; SLC8A2 [PMID 2484986, 12406570, 15632147, 18195088, 18400692, 19184091 and 1 more]; SLC9A1 [PMID 2536298, 2581505, 7631746, 7759094, 8199403, 8595899 and 8 more]; SLC9A2 [PMID 2536298, 2581505, 7631746, 7759094, 8199403, 8595899 and 8 more]; SLC9A3 [PMID 2536298, 2581505, 7631746, 7759094, 8199403, 8595899 and 8 more]; SLC9A4 [PMID 2536298, 2581505, 7631746, 7759094, 8199403, 8595899 and 8 more].
SLC6A20 catalyses a step that precedes the step catalysed by SLC9A7 [PMID 11279194, 11940519, 15522866, 15632147, 18195088, 18400692 and 2 more]; SLC9A8 [PMID 11279194, 15522866, 15632147, 18195088, 18400692, 19184091 and 1 more].
SLC6A20 controls transport of the chemical L-proline [PMID 15632147, 18195088, 18400692, 19657969]; Sodium [PMID 15632147, 18195088, 18400692, 19184091, 19657969]; chloride [PMID 15632147, 18195088, 18400692, 19184091, 19657969]; trans-4-hydroxy-L-proline [PMID 15632147, 18195088, 18400692, 19184091, 19657969].
SLC6A20 is in a complex with CLTRN.